MFSD10: pathway-derived functional interactions
Reactome functional interaction network. Organism: Homo sapiens.

- MFSD10 is acted on by [expression control] EP300.